probable ATP-binding component of ABC transporter (PA4222); also called pchI

Organism: Pseudomonas aeruginosa PAO1
Location: Cytoplasmic Membrane
General function: transmembrane transport, transport
Specific function: ATPase activity, ATPase activity, coupled to transmembrane movement of substances, ATP binding